A compound

Properties
* Formula: C22H32N2O
* Exact mass: 340.2515
* Mol weight: 340.50

This compound is 17beta-Pyrazol-3-ylandrost-5-en-3beta-ol.
KEGG compound C15197

Cross-references
* PubChem: 17396194
* ChEBI: 79712
* J-GLOBAL: J2.790.756C
